P2RY13
Type: protein
Organism: Homo sapiens
Identifier: Q9BPV8
Protein name: P2Y purinoceptor 13

Curated causal relations that act on it:
- ADP (chemical) up-regulates the activity of P2RY13 by chemical activation.
  Evidence (PMID 31160049; Homo sapiens, HEK-293A cell; Ligand-GPCR dataset): Here we systematically quantified ligand-induced interactions between 148 GPCRs and all 11 unique G alpha subunit C-termini. For each receptor, we probed chimeric G alpha subunit activation via a transforming growth factor-alpha (TGF alpha) shedding response in HEK293 cells lacking endogenous Gq/11- and G12/13- signaling.   We defined positive coupling if any member of the subfamily scored LogRAi ≥ -1 and negative coupling if all of the members scored LogRAi < -1 (Figure 3A-B). ROC analysis gives AUC = 0.78 (Figure S4A) when considering high-confidence known coupling data and suggested a threshold of LogRAi ≥ -1.0 for defining true couplings.   The score associated to this interaction has a LogRAi ≥ -1.0.